SORT1-NGFR complex

Organism: Homo sapiens

Subunits:
Tumor necrosis factor receptor superfamily member 16 (NGFR, UniProt P08138). Plays a role in the regulation of the translocation of GLUT4 to the cell surface in adipocytes and skeletal muscle cells in response to insulin, probably by regulating RAB31 activity, and thereby contributes to the regulation of insulin-dependent glucose uptake (By similarity). Low affinity receptor which can bind to NGF, BDNF, NT-3, and NT-4. Can mediate cell survival as well as cell death of neural cells. Necessary for the circadian oscillation of the clock genes ARNTL/BMAL1, PER1, PER2 and NR1D1 in the suprachiasmatic nucleus (SCN) of the brain and in liver and of the genes involved in glucose and lipid metabolism in the liver.
Sortilin (SORT1, UniProt Q99523). Functions as a sorting receptor in the Golgi compartment and as a clearance receptor on the cell surface. Required for protein transport from the Golgi apparatus to the lysosomes by a pathway that is independent of the mannose-6-phosphate receptor (M6PR). Also required for protein transport from the Golgi apparatus to the endosomes. Promotes neuronal apoptosis by mediating endocytosis of the proapoptotic precursor forms of BDNF (proBDNF) and NGFB (proNGFB). Also acts as a receptor for neurotensin. May promote mineralization of the extracellular matrix during osteogenic differentiation by scavenging extracellular LPL. Probably required in adipocytes for the formation of specialized storage vesicles containing the glucose transporter SLC2A4/GLUT4 (GLUT4 storage vesicles, or GSVs). These vesicles provide a stable pool of SLC2A4 and confer increased responsiveness to insulin. May also mediate transport from the endoplasmic reticulum to the Golgi.